glutathione-mediated detoxification II (MetaCyc pathway; reactions matched in BKMS-react)

1. an L-cysteine-S-conjugate + H2O = a thiol + NH3 + pyruvate
   enzyme: cysteine-S-conjugate beta-lyase (EC 4.4.1.13) [Homo sapiens KYAT1, KYAT3; Mus musculus Kyat1, Kyat3; Saccharomyces cerevisiae S288C IRC7, STR3; Escherichia coli K-12 malY, metC; Arabidopsis thaliana At3g57050; Bacillus subtilis subsp. subtilis str. 168 patB, metC]
   note: natural substrates, generic
   ids: KEGG R02953,R03528; MetaCyc RXN-6763,S-ALKYLCYSTEINE-LYASE-RXN; BRENDA BR3439,BS19059
2. S-adenosyl-L-methionine + a thiol = S-adenosyl-L-homocysteine + a methyl thioether
   enzyme: thiol S-methyltransferase (EC 2.1.1.9) [Homo sapiens TMT1A, TMT1B; Mus musculus Tmt1b; Arabidopsis thaliana HOL2, HOL3]
   note: natural substrates
   ids: KEGG R01235; MetaCyc THIOL-S-METHYLTRANSFERASE-RXN; BRENDA BR40585
3. ATP + H2O + glutathione-S-conjugate[side 1] = ADP + phosphate + glutathione-S-conjugate[side 2]
   enzyme: ABC-type Cd2+ transporter (EC 7.2.2.2) [Saccharomyces cerevisiae S288C YCF1, YOR1]; ABC-type glutathione-S-conjugate transporter (EC 7.6.2.3) [Homo sapiens ABCC1, ABCC2, ABCC3, ABCC4, ABCC6, ABCC10, ABCC11, RALBP1; Mus musculus Abcc1, Abcc2, Abcc3, Abcc4, Abcc6, Abcc10, Ralbp1; Saccharomyces cerevisiae S288C YCF1, YOR1]
   note: natural substrates
   ids: MetaCyc TRANS-RXN-358; BRENDA BR52462
4. a glutathione-S-conjugate + H2O = an (L-cysteinylglycine)-S-conjugate + L-glutamate
   enzyme: gamma-glutamyltransferase (EC 2.3.2.2) [Homo sapiens GGT1, GGT3P, GGT5, GGT6, GGT7; Mus musculus Ggt1, Ggt5, Ggt6, Ggt7; Saccharomyces cerevisiae S288C ECM38; Escherichia coli K-12 ggt; Arabidopsis thaliana GGT1, GGT2, GGT3; Bacillus subtilis subsp. subtilis str. 168 ggt, ywrD]; glutathione gamma-glutamate hydrolase (EC 3.4.19.13) [Homo sapiens GGT1, GGT3P, GGT5, GGT6, GGT7; Mus musculus Ggt1, Ggt5, Ggt6, Ggt7; Saccharomyces cerevisiae S288C ECM38; Escherichia coli K-12 ggt; Arabidopsis thaliana GGT1, GGT2, GGT3; Bacillus subtilis subsp. subtilis str. 168 ggt, ywrD]
   note: natural substrates
   ids: KEGG R03916; MetaCyc RXN-6641; BRENDA BR52698
5. a glutathione-S-conjugate + H2O = a [gamma-glutamyl-L-cysteine]-S-conjugate + glycine
   enzyme: glutathione-S-conjugate glycine hydrolase (EC 3.4.17.25)
   note: natural substrates
   ids: MetaCyc RXN-12532; BRENDA BR53375
6. glutathione + RX = glutathione-S-conjugate + HX
   enzyme: glutathione transferase (EC 2.5.1.18) [Homo sapiens GSTT2, GSTA1, GSTA2, GSTA3, GSTA4, GSTA5, GSTK1, GSTM1, GSTM2, GSTM3, GSTM4, GSTM5; Mus musculus Gsta1, Gsta2, Gsta3, Gsta4, Gstk1, Gstm1, Gstm2, Gstm3, Gstm4, Gstm5, Gstm6, Gstm7; Saccharomyces cerevisiae S288C GRX1, GRX2, GTT1, GTT2, GTO1, ECM4, GTO3; Escherichia coli K-12 gstA, gstB, yfcF; Arabidopsis thaliana DHAR1, DHAR2, DHAR3, DHAR4, P42769, GSTF2, GSTF3, GSTF4, GSTF5, GSTF6, GSTF7, GSTF8]
   note: natural substrates
   ids: MetaCyc GSHTRAN-RXN
7. [gamma-glutamyl-L-cysteine]-S-conjugate + H2O = L-cysteine-S-conjugate + L-glutamate
   enzyme:  (EC 3.4.13.M2)
   note: natural substrates
   ids: MetaCyc RXN-12533
8. L-cysteine-S-conjugate + malonyl-CoA = N-malonyl-L-cysteine-S-conjugate + coenzyme A + H+
   enzyme:  (EC 2.3.1)
   note: natural substrates
   ids: MetaCyc RXN-12534
9. (L-cysteinylglycine)-S-conjugate + H2O = L-cysteine-S-conjugate + glycine
   enzyme: cysteinylglycine-S-conjugate dipeptidase (EC 3.4.13.23) [Homo sapiens LAP3; Mus musculus Lap3]
   note: natural substrates
   ids: MetaCyc RXN-6642
Gene names in square brackets are Swiss-Prot proteins with that EC number.